LINC01436 (Homo sapiens): relations recorded in Comparative Toxicogenomics Database

LINC01436 is affected by gold molecular entity [PMID 34973136].